MNXR179917: R_Organic_acid_synthesis_c

Reaction: 1724 cis-aconitate (MNXM1092518) + 746 (S)-malate (MNXM1107192) + 1562 citrate (MNXM1107752) + 555 oxalate (MNXM291) + 1515 oxaloacetate (MNXM46) + 676 glyoxylate (MNXM69) = 1000 Organic_acids (MNXM588531)
Not balanced or not checked.
Compounds:
- cis-aconitate (MNXM1092518; chebi:16383), C6H3O6, charge -3, SMILES O=C([O-])/C=C(/CC(=O)[O-])C(=O)[O-]
- (S)-malate (MNXM1107192; chebi:15589), C4H4O5, charge -2, SMILES O=C([O-])C[C@H](O)C(=O)[O-]
- citrate (MNXM1107752; chebi:16947), C6H5O7, charge -3, SMILES O=C([O-])CC(O)(CC(=O)[O-])C(=O)[O-]
- oxalate (MNXM291; chebi:30623), C2O4, charge -2, SMILES O=C([O-])C(=O)[O-]
- oxaloacetate (MNXM46; chebi:16452), C4H2O5, charge -2, SMILES O=C([O-])CC(=O)C(=O)[O-]
- glyoxylate (MNXM69; chebi:36655), C2HO3, charge -1, SMILES O=CC(=O)[O-]
- Organic_acids (MNXM588531; seedM:cpd29874)

The same reaction in each source database:
- ModelSEED rxn31600 (R_Organic_acid_synthesis_c): 1.515 Oxaloacetate + 0.676 Glyoxalate + 0.746 L-Malate + 1.562 Citrate + 0.555 Oxalate + 1.724 cis-Aconitate = Organic_acids
